MNXR161080: Phospholipid: diacylglycerol acyltransferase (22:6(4Z,7Z,10Z,13Z,16Z,19Z)/20:5(5Z,8Z,11Z,14Z,17Z)/22:6(4Z,7Z,10Z,13Z,16Z,19Z))

Reaction: 1,2-Diacyl-sn-glycerol(22:6(4Z,7Z,10Z,13Z,16Z,19Z)/20:5(5Z,8Z,11Z,14Z,17Z)) (MNXM1091585) + Phosphatidylethanolamine(20:5(5Z,8Z,11Z,14Z,17Z)/22:6(4Z,7Z,10Z,13Z,16Z,19Z)) (MNXM1093908) = 1-20:5(5Z,8Z,11Z,14Z,17Z)-2-lysophosphatidylethanolamine (MNXM1091657) + Triacylglycerol (22:6(4Z,7Z,10Z,13Z,16Z,19Z)/20:5(5Z,8Z,11Z,14Z,17Z)/22:6(4Z,7Z,10Z,13Z,16Z,19Z)) (MNXM1094236)
Not balanced or not checked.
Compounds:
- 1,2-Diacyl-sn-glycerol(22:6(4Z,7Z,10Z,13Z,16Z,19Z)/20:5(5Z,8Z,11Z,14Z,17Z)) (MNXM1091585; biggM:12dgr226n3205n3)
- Phosphatidylethanolamine(20:5(5Z,8Z,11Z,14Z,17Z)/22:6(4Z,7Z,10Z,13Z,16Z,19Z)) (MNXM1093908; biggM:pe205n3226n3)
- 1-20:5(5Z,8Z,11Z,14Z,17Z)-2-lysophosphatidylethanolamine (MNXM1091657; biggM:1agpe205)
- Triacylglycerol (22:6(4Z,7Z,10Z,13Z,16Z,19Z)/20:5(5Z,8Z,11Z,14Z,17Z)/22:6(4Z,7Z,10Z,13Z,16Z,19Z)) (MNXM1094236; biggM:tag226n3205n3226n3)

The same reaction in each source database:
- BiGG PLDAGAT_DHA_EPA_DHA_PE_14_c (Phospholipid: diacylglycerol acyltransferase (22:6(4Z,7Z,10Z,13Z,16Z,19Z)/20:5(5Z,8Z,11Z,14Z,17Z)/22:6(4Z,7Z,10Z,13Z,16Z,19Z))): 1-20:5(5Z,8Z,11Z,14Z,17Z)-2-lysophosphatidylethanolamine + Triacylglycerol (22:6(4Z,7Z,10Z,13Z,16Z,19Z)/20:5(5Z,8Z,11Z,14Z,17Z)/22:6(4Z,7Z,10Z,13Z,16Z,19Z)) = 1,2-Diacyl-sn-glycerol(22:6(4Z,7Z,10Z,13Z,16Z,19Z)/20:5(5Z,8Z,11Z,14Z,17Z)) + Phosphatidylethanolamine(20:5(5Z,8Z,11Z,14Z,17Z)/22:6(4Z,7Z,10Z,13Z,16Z,19Z))
